MNXR129370: unspecific monooxygenase

Reaction: 6-Hydroxy-5-methoxy-N,N-diisopropyltryptamine (MNXM166637) + Oxidized flavoprotein (MNXM729104) + H2O (WATER) = 5-methoxy-N,N-diisopropyltryptamine (MNXM38185) + Reduced flavoprotein (MNXM728240) + O2 (MNXM735438)
Not balanced or not checked.
Compounds:
- 6-Hydroxy-5-methoxy-N,N-diisopropyltryptamine (MNXM166637; sabiorkM:24808), C17H26N2O2, charge 0, SMILES COC1=C(O)C=C2NC=C(CCN(C(C)C)C(C)C)C2=C1
- Oxidized flavoprotein (MNXM729104; sabiorkM:2683)
- H2O (WATER; mnx:WATER), H2O, charge 0, SMILES [H]O[H]
- 5-methoxy-N,N-diisopropyltryptamine (MNXM38185; chebi:48282), C17H26N2O, charge 0, SMILES COC1=CC2=C(C=C1)NC=C2CCN(C(C)C)C(C)C
- Reduced flavoprotein (MNXM728240; sabiorkM:2627)
- O2 (MNXM735438; chebi:15379), O2, charge 0, SMILES O=O
EC numbers: 1.14.14.1 (unspecific monooxygenase)

The same reaction in each source database:
- SABIO-RK 10026: O2 + Reduced flavoprotein + 5-Methoxy-N,N-diisopropyltryptamine = H2O + Oxidized flavoprotein + 6-Hydroxy-5-methoxy-N,N-diisopropyltryptamine
